TIPRL: innate immunity interactions
Curated in InnateDB. Organism: Homo sapiens.

MAP3K7 interacts with TIPRL (physical association). coimmunoprecipitation, neutrophil, peripheral blood mononuclear cell, PMID 20200282
TIPRL interacts with Map3k7 (physical association). anti tag coimmunoprecipitation, epithelial cell, embryonic kidney cell line, PMID 18456659